Diagrammatic presentation of regulation of Keap1-Nrf2-ARE pathway
Concerted action of Nrf2-ARE pathway, MRN complex, HMGB1 and inflammatory cytokines - Implication in modification of radiation damage. Anuranjani, et al. Redox Biol. 2014;2:832-846. PMC4085347, Fig. 3

Diagrammatic presentation of regulation of Keap1-Nrf2-ARE pathway. Under the oxidative stress condition, disruption of the Keap1 dimer occurs due to the mutation on ser-104 residue of BTB/POZ domain of Keap1 []. In turn protein kinase C phosphorylates Nrf2–Neh2 domain at ser-40 residue, which is essentially required for complete release of Nrf2 from Keap1 dimer into the cytoplasm []. The free form of Nrf2 showed disabled NES motifs and activation of NLS. The NESTA, which was disabled due to the sulphhydryl modification on C183 residue, caused steric hindrance upon interaction with Crm1/exportin []. The NESZIP motif, however, turned off due to the masking of export sequences when Nrf2 heterodimerize with small Maf proteins within the nucleus []. NLS motif on Nrf2 is recognized by the importin a5 and ß1 receptor homology on nuclear membrane for entering into the nucleus [,]. Within the nucleus, core sequence (5'-TGACnnm GC-3’) of cis-acting regulatory element ARE binds to the Nrf2 (5'-TGA(C/G)TCA-3') with a complementary sequence homology. The Nrf2–ARE regulates transcription of antioxidants and phase II detoxifying enzymes which in turn play important role in cellular defence. Upon achieving redox homeostasis, the Keap1 independently enters into the nucleus via the receptor importin alpha-7 (also known as KPNA6) recognized by the C-terminal Kelch repeats having NLS motifs. The nuclear Keap1 mediates Nrf2 dissociation from ARE. Subsequently, Nrf2 NES activation directs the exporting of Keap1–Nrf2 complex out of the nucleus via Crm1/exportin []. The Keap1–Nrf2 complex bind to the Cul3–E3 ligase ubiquitin core complex within the cytosol resulting in further ubiquitination and degradation of Nrf2.

Candidate Homo sapiens genes, from OCR of the figure and alias matching: CUL3, JUN, MAF, SI, KPNA6
